Pathway: chorismate biosynthesis
Organism: Pseudomonas sp. (strain PG2982)

Class: Metabolic intermediate biosynthesis

Sub-pathway: chorismate from D-erythrose 4-phosphate and phosphoenolpyruvate
Step 6 of 7: 3-phosphoshikimate 1-carboxyvinyltransferase, gene aroA, UniProt P0A2Y4, EC 2.5.1.19
  3-phosphoshikimate + phosphoenolpyruvate => 5-O-(1-carboxyvinyl)-3-phosphoshikimate + phosphate [RHEA:21256]
  Location: Cytoplasm
  Function: Catalyzes the transfer of the enolpyruvyl moiety of phosphoenolpyruvate (PEP) to the 5-hydroxyl of shikimate-3-phosphate (S3P) to produce enolpyruvyl shikimate-3-phosphate and inorganic phosphate.
  Evidence for the pathway: by sequence model
